TUBA8: innate immunity interactions
Curated in InnateDB. Organism: Homo sapiens.

- TUBA8 interacts with IL7R (physical association). anti bait coimmunoprecipitation, CD4-positive helper T cell, PMID 20167604
- Ubiquitination reaction involving TUBA8 and UBB (ubiquitination reaction). ubiquitinase assay, T cell, T-lymphocyte cell line, PMID 24816145
- ZC3H8 interacts with TUBA8 (physical association). anti tag coimmunoprecipitation, epithelial cell, embryonic kidney cell line, PMID 26186194
- ZNF317 interacts with TUBA8 (physical association). anti tag coimmunoprecipitation, epithelial cell, embryonic kidney cell line, PMID 26186194